Geranyl diphosphate biosynthesis in Ganoderma lucidum (Ling zhi medicinal fungus) (Bracket fungus)

Class: Isoprenoid biosynthesis

Sub-pathway: geranyl diphosphate from dimethylallyl diphosphate and isopentenyl diphosphate
Step 1 of 1: Farnesyl pyrophosphate synthase, gene FPS, UniProt B4YA15, EC 2.5.1.10, 2.5.1.1
  isopentenyl diphosphate + dimethylallyl diphosphate => (2E)-geranyl diphosphate + diphosphate [RHEA:22408]
  isopentenyl diphosphate + (2E)-geranyl diphosphate => (2E,6E)-farnesyl diphosphate + diphosphate [RHEA:19361]
  Cofactors: Mg(2+)
  Evidence for the pathway: by similarity
